A KEGG ortholog group

Functional classification:
* KEGG Orthology (KO) > Not Included in Pathway or Brite > Unclassified: metabolism > Enzymes with EC numbers

The ortholog described above: salicylic acid 3-hydroxylase
KEGG ortholog K24028
Symbol: DMR6, DLO
EC: 1.14.11.-

Genes in model organisms:
* Arabidopsis thaliana (thale cress): AT4G10490, AT4G10500, DMR6
* Oryza sativa japonica (Japanese rice): 4331443, 4336764, 4336765, 4349238

References:
* van Damme M et al. Arabidopsis DMR6 encodes a putative 2OG-Fe(II) oxygenase that is defense-associated but required for susceptibility to downy mildew. Plant J 54:785-93 (2008) doi:10.1111/j.1365-313X.2008.03427.x
* Zhang K et al. Salicylic acid 3-hydroxylase regulates Arabidopsis leaf longevity by mediating salicylic acid catabolism. Proc Natl Acad Sci U S A 110:14807-12 (2013) doi:10.1073/pnas.1302702110
